Organism: Homo sapiens

Regulation collected from pathway and interaction resources:
1. ATM (Serine-protein kinase ATM) acts on [this gene product] [SPIKE; PMID 17525332]
2. Signalling regulators without a cited paper, each activates [this gene product]: COMP, SCN8A [KEGG]; HNF1A, NR0B2, NR1H3, NR2F1, RXRA [Wang]
3. Signalling regulators without a cited paper, each inhibits [this gene product]: JUN, PPARA, RELA, SP1, STAT5A, STAT5B [Wang]
4. ING1 (Inhibitor of growth protein 1) regulates transcription of [this gene product] [TRRUST; PMID 15743678]
5. TP73 (Tumor protein p73) regulates transcription of [this gene product] [HTRIdb; PMID 21245298]
6. Small molecules without a cited paper, each acts on [this gene product]: 60953 [CancerDrugsDB]
7. Binding partners, no direction known: ENAH [HPRD, SPIKE; PMID 15148305, 16979624]; HOMER1 [HPRD, SPIKE; PMID 16979624]; HOMER3 [HPRD, Lit-BM-17, SPIKE; PMID 16979624]; PPARA [KEGG]; PPARG [KEGG]

Intercellular roles and location: adhesion, cell adhesion, cell surface, intracellular, plasma membrane, plasma membrane transmembrane, transmembrane

Target: FAT1
Identifier: Q14517
Protein name: Protocadherin Fat 1